MNXR159839: O-antigen group O:13 polymerase yielding a long O antigen chain length (25 repeat units)

Reaction: Periplasmic O antigen group O:13 polysaccharide with a long chain length (25 repeat units) (MNXM1092292) + 24 undecaprenyl diphosphate (MNXM1364680) = 25 Periplasmic O antigen group O:13 repeat unit on undecaprenyl diphosphate carrier (MNXM1094398)
Not balanced or not checked.
Compounds:
- Periplasmic O antigen group O:13 polysaccharide with a long chain length (25 repeat units) (MNXM1092292; biggM:OA13__L)
- undecaprenyl diphosphate (MNXM1364680; chebi:53042), C55H92O7P2, charge 0, SMILES CC(C)=CCCC(C)=CCCC(C)=CCCC(C)=CCCC(C)=CCCC(C)=CCCC(C)=CCCC(C)=CCCC(C)=CCCC(C)=CCCC(C)=CCOP(=O)(O)OP(=O)(O)O
- Periplasmic O antigen group O:13 repeat unit on undecaprenyl diphosphate carrier (MNXM1094398; biggM:udcpdpglcnac_a1_3_galnac_b1_3_gal_a1_2_fuc)

The same reaction in each source database:
- BiGG OA13PL (O-antigen group O:13 polymerase yielding a long O antigen chain length (25 repeat units)): 24 Undecaprenyl diphosphate + Periplasmic O antigen group O:13 polysaccharide with a long chain length (25 repeat units) = 25 Periplasmic O antigen group O:13 repeat unit on undecaprenyl diphosphate carrier
